Platelet_dense_granule_formation
Type: phenotype
Organism: Homo sapiens
Identifier: SIGNOR-PH181

Curated causal relations that act on it:
AP-3 complex (complex: AP3B1, AP3D1, AP3S1, AP3M1) up-regulates Platelet_dense_granule_formation (phenotype) (indirect).
  Evidence (PMID 12019270; Homo sapiens, blood platelet): BLOC-1, a novel complex containing the pallidin and muted proteins involved in the biogenesis of melanosomes and platelet-dense granules Interestingly, immunofluorescence and in vitro binding experiments demonstrated that pallidin/BLOC-1 is able to associate with actin filaments. We propose that BLOC-1 mediates the biogenesis of lysosome-related organelles by a mechanism that may involve self-assembly and interaction with the actin cytoskeleton.

BLOC-1 (complex: SNAPIN, BLOC1S1, BLOC1S3, BLOC1S2, BLOC1S5, DTNBP1, BLOC1S4, BLOC1S6) up-regulates Platelet_dense_granule_formation (phenotype) (indirect).
  Evidence (PMID 12019270; Homo sapiens, blood platelet): BLOC-1, a novel complex containing the pallidin and muted proteins involved in the biogenesis of melanosomes and platelet-dense granules Interestingly, immunofluorescence and in vitro binding experiments demonstrated that pallidin/BLOC-1 is able to associate with actin filaments. We propose that BLOC-1 mediates the biogenesis of lysosome-related organelles by a mechanism that may involve self-assembly and interaction with the actin cytoskeleton.

Neuronal AP-3 (complex: AP3D1, AP3M2, AP3S2, AP3B2) up-regulates Platelet_dense_granule_formation (phenotype) (indirect).
  Evidence (PMID 12019270; Homo sapiens, blood platelet): BLOC-1, a novel complex containing the pallidin and muted proteins involved in the biogenesis of melanosomes and platelet-dense granules Interestingly, immunofluorescence and in vitro binding experiments demonstrated that pallidin/BLOC-1 is able to associate with actin filaments. We propose that BLOC-1 mediates the biogenesis of lysosome-related organelles by a mechanism that may involve self-assembly and interaction with the actin cytoskeleton.